Organism: Homo sapiens

Steps (the source gives no order; links and order are inferred where one step's product is used by another):

(1) Complex assembly
Reaction: Stat3 activating cytokines [extracellular region] + Cytokine receptor/JAKs/TYK2 -> Stat3 activating cytokines/cytokine receptor/JAKs/TYK2
Where:
  Cytokine receptor/JAKs/TYK2 = complex of Cytokine receptor, TYK2, JAKs
  JAKs = any of JAK2, JAK1, JAK3
  Stat3 activating cytokines/cytokine receptor/JAKs/TYK2 = complex of Cytokine receptor, TYK2, Stat3 activating cytokines, JAKs
Next: step 2

(2)
Reaction: STAT3 -> STAT3 {active}
Catalyst: Stat3 activating cytokines/cytokine receptor/JAKs/TYK2
Next: step 3

(3) Complex assembly
Reaction: 2 STAT3 {active} -> STAT3/STAT3 [cytoplasm]
Where:
  STAT3/STAT3 = complex of 2 STAT3 {active}
Next: step 4

(4) Transport
Reaction: STAT3/STAT3 [cytoplasm] -> STAT3/STAT3 [nucleus]
Next: step 5, step 6

(5)
Reaction: STAT3/STAT3 -> STAT3/STAT3 (Ser727)
Compartment: nucleus
Catalyst: FRAP (MTOR) {active}
Where:
  STAT3/STAT3 (Ser727) = complex of 2 STAT3 {active}
Next: step 7

(6)
Reaction: STAT3/STAT3 -> STAT3/STAT3 (Ser727)
Compartment: nucleus
Catalyst: ERK2 (MAPK1) {active} | ERK1 (MAPK3) {active}
Next: step 7

(7) Gene expression
Positive regulators: STAT3/STAT3 (Ser727) [nucleus]

Participating genes (8): JAK1, JAK2, JAK3, MAPK1, MAPK3, MTOR, STAT3, TYK2

Name of the pathway: stat3 signaling pathway
BioCarta (as imported by the Pathway Interaction Database) stat3pathway